DERL2 (Homo sapiens): relations recorded in Comparative Toxicogenomics Database
This database curates links between chemicals and genes. Its gene-to-gene pairs are inferred by rule, often only because both genes are linked to the same chemical, so the cited papers may not show a direct effect.

DERL2 has its expression controlled by INS [PMID 28628672]; NOG [PMID 27188386].
DERL2 is affected by 3-isobutyl-1-methyl-7H-xanthine [PMID 28628672]; L-BMAA [PMID 29098664]; L-serine [PMID 29098664]; all-trans-retinoic acid [PMID 33167477]; atrazine [PMID 22378314]; bisphenol A [PMID 28628672, 31601247]; copper(II) sulfate [PMID 19549813]; cyclosporin A [PMID 20106945, 25562108, 27989131]; dexamethasone [PMID 28628672]; dicrotophos [PMID 28302478]; dorsomorphin [PMID 27188386]; indometacin [PMID 28628672]; ivermectin [PMID 32959892]; methyl methanesulfonate [PMID 23649840]; sodium arsenite [PMID 20886546, 29361514, 34032870]; thapsigargin [PMID 22378314]; tunicamycin [PMID 22378314, 29453283]; valproic acid [PMID 23179753, 25979313, 26272509, 27188386, 28001369].